Curated chemical-gene interactions, Comparative Toxicogenomics Database
Organism: Homo sapiens

The compound results in decreased expression of mRNA:
- DUSP4, FLNA, FN1 (PMID 33064461)

The compound results in increased expression of mRNA:
- BAX (PMID 33064461)

Compound: Butanes (MeSH D002073)
